Reaction: PMF [side 1] + 2-hydroxyethane-1-sulfonate [side 1] = PMF [side 2] + 2-hydroxyethane-1-sulfonate [side 2]
Mass and charge balanced. Transport between compartments.
Compounds:
- PMF (MNXM01; mnx:PMF), H, charge 1, SMILES [H+]
- 2-hydroxyethane-1-sulfonate (MNXM1630; chebi:61904), C2H5O4S, charge -1, SMILES O=S(=O)([O-])CCO

The same reaction in each source database:
- ModelSEED: H+ [outside] + Isethionate [outside] = H+ [inside] + Isethionate [inside]
- VMH: h [periplasm] + Isethionic acid [periplasm] => h [cytosol] + Isethionic acid [cytosol]

Names: 2-Hydroxyethanesulfonate transport via proton symport

Source identifiers: ModelSEED rxn12535, VMH ISETACt2rpp
MetaNetX MNXR137058
